Gpr114: innate immunity interactions
Curated in InnateDB. Organism: Mus musculus.

- Tal1 interacts with Gpr114 (physical association; Gpr114 dna). chromatin immunoprecipitation assay, hematopoietic progenitor cell, hematopoietic cell line, PMID 19346495